Relations of Homo sapiens MIR1301 in Comparative Toxicogenomics Database, through Pathway Commons

MIR1301 is affected by Benzo[k]fluoranthene [PMID 23993976]; tetraphene [PMID 23993976].